iCstr1054FB23 (BioModels MODEL2304270001): Benzoate degradation
Organism: Corynebacterium striatum
9 reactions and 6 genes.

- (S)-3-Hydroxybutanoyl-CoA ⇌ Crotonoyl-CoA + H2O in the default. 3-hydroxyacyl-CoA dehydratase (3-hydroxybutanoyl-CoA) (EC 4.2.1.150, 4.2.1.17, 4.2.1.55), encoded by I6I11_08685 or I6I11_08695 or I6I11_00350.
- 4-Hydroxy-2-oxopentanoate → Acetaldehyde + Pyruvate in the default. 4-hydroxy-2-oxopentanoate aldolase (EC 4.1.2.n4, 4.1.3.39), no gene assigned.
- 3,4-Dihydroxybenzoate + O2 → Cis,cis-Butadiene-1,2,4-tricarboxylate + 2 H+ in the default. Protocatechuate 3 4 dioxygenase (EC 1.13.11.3), no gene assigned.
- Cis,cis-Butadiene-1,2,4-tricarboxylate + H+ → 4-Carboxymuconolactone in the default. 3 carboxy cis cis muconate cycloisomerase (EC 5.5.1.2), no gene assigned.
- 4-Carboxymuconolactone + H+ → 5-Oxo-4,5-dihydrofuran-2-acetate + CO2 in the default. 4-CARBOXYMUCONOLACTONE-DECARBOXYLASE-RXN (EC 4.1.1.44), no gene assigned.
- 5-Oxo-4,5-dihydrofuran-2-acetate + H2O → 3-Oxoadipate + H+ in the default. 3-oxoadipate enol-lactone hydrolase (EC 3.1.1.24), no gene assigned.
- 3-Oxoadipate + Succinyl-CoA → 3-Oxoadipyl-CoA + Succinate in the default. 3-oxoadipate CoA-transferase (EC 2.8.3.6), no gene assigned.
- Coenzyme A + 3-Oxoadipyl-CoA → Acetyl-CoA + Succinyl-CoA in the default. 3-oxoadipyl-CoA thiolase (EC 2.3.1.16, 2.3.1.174), encoded by I6I11_08690.
- 2 Acetyl-CoA ⇌ Acetoacetyl-CoA + Coenzyme A in the default. Acetyl-CoA C-acetyltransferase (EC 2.3.1.9), encoded by I6I11_08690 or I6I11_12565 or I6I11_00340.